Automatic matches of the figure's words to Homo sapiens gene names (unchecked): KLF2, STAT5A, MAP2, MAP2K1, IRF8, CORO1A, CD3D, ADH1A, ADH1B, TPP2, ERF, EVPL, CEBPA, DSC3, MYC, ETHE1, ZNF385B, CDR2, ZMIZ1, TP53, GTSE1, PMM2, ARAP3, CPNE7, TADA2B, CTDSP1, CDC42EP3, RAB25

Caption: Top networks of differentially expressed genes in Mvs.PT as identified by Ingenuity Pathway Analysis show strong association to cancer and connective tissue disorders. For network analyses a threshold of log2FC > |1.5| with a p-value < 0.0001 (corresponding to a FDR of 0.004) was used, giving an overview of involved genes within the networks and their differential expression. Node colour indicates up-regulated (red), down-regulated (green) or not significantly changed according to threshold (grey) genes. Lines and arrows between nodes represent direct (solid lines) and indirect (dashed lines) interactions between molecules. All edges are supported by at least one reference from the literature or from canonical information stored in the Ingenuity Knowledge Base. Node shapes represent functional classes of gene products: square → cytokine, triangle → kinase, rectangle → nuclear receptor, concentric circle → group or complex, vertical diamond → enzyme, horizontal diamond → peptidase, trapezium → transporter, vertical ellipse → transmembrane receptor horizontal ellipse → transcription regulator, circle → other. (A) Top 03 significant Mvs.PT network (Cell-To-Cell Signalling and Interaction, Haematological System Development and Function, Tissue Morphology) contains 14 focus genes. (B) Top 07 significant Mvs.PT network (Cancer, Endocrine System Disorders, Developmental Disorder) contains 7 focus genes.
Paper: Expressional analysis of disease-relevant signalling-pathways in primary tumours and metastasis of head and neck cancers. Dorothee Goesswein, et al. Sci Rep. 2018;8:7326. PMC5943339, Figure 4
Pathway figure: Top networks of differentially expressed genes in Mvs.PT as identified by Ingenuity Pathway Analysis show strong association to cancer and connective tissue disorders
